bis(molybdenum cofactor) (cpd33647) in ModelSEED biochemistry

formula C20H20MoN10O13P2S4, charge -4, mass 894.565; SMILES Nc1nc2c(c(=O)[nH]1)N[C@H]1C3=C([S][Mo]4(=[O])([S]C5=C([S]4)[C@@H]4Nc6c(nc(N)[nH]c6=O)N[C@@H]4O[C@@H]5COP(=O)([O-])[O-])[S]3)[C@@H](COP(=O)([O-])[O-])O[C@H]1N2; InChIKey IHRHKHANGAHFPM-BURDSJQCSA-F

Synonyms: bis(molybdopterin)molybdenum; bis(molybdopterin)molybdenum cofactor; bis-MPT

MetaCyc CPD-15874

Formed in:
- H+ + Molybdopterin + Molybdoenzyme molybdenum cofactor => H2O + bis(molybdenum cofactor) (rxn41683)
Consumed in:
- 2 GTP + 2 H+ + bis(molybdenum cofactor) <=> 2 PPi + Mo(Dtpp-mGDP)2 (rxn44539, EC 2.7.7.77)